Organism: Gallus gallus
Source: Phospho.ELM

Substrates and sites (1):
- Q07494: Y594 TGRGSPGMKIYIDPFTYEDPN; PMID 9430661

Kinase or kinase group: EphB1 (EPH receptor B1)
